Regulated operon: ydjJ
Organism: Bacillus subtilis 168
Source: DBTBS 4.1

Genes
Genes Synonyms Direction Genome position Function COG ID
ydjJ
- 674832..675857

 

Operon evidence: Genome analysis; upstream and downstream gene are on the opposite strand
Reference: Genbank AB007638

Promoters

No Data

Terminator

Terminator sequence Absolute position Position from stop codon Free energy [kcal/mol] Downstream of
AAAAAGTCCCGAGTGCTGATCACTCCGGACTTTTCACTGTATGAT
     >>>>>>>>>>     <<<<<<<<<<
674803..674827
5..29
-13.5
ydjJ
